A biochemical reaction

## Equation
GTP + 6-Carboxymethyl-3,5-dimethyl-4-hydroxypyridin-2-ol <=> Guanylylpyridinol + Diphosphate

## Compounds
- Diphosphate (C00013, H4P2O7)
- GTP (C00044, C10H16N5O14P3)
- 6-Carboxymethyl-3,5-dimethyl-4-hydroxypyridin-2-ol (C23038)
- Guanylylpyridinol (C23057)

The reaction described above: GTP:6-carboxymethyl-3,5-dimethyl-4-hydroxypyridin-2-ol guanylyltransferase
KEGG reaction R13518

## Enzymes
- pyridinol guanylyltransferase (EC 2.7.7.109)
